# Q6N089
Organism: Homo sapiens

Complexes listed under this subunit:
Q6N089 x4 [PDB; PDB:2oqj]
Q6N089, Q6PIL8 [PDB; PDB:1u6a]